Ribose-5-phosphate isomerase A (rpiA, UniProt P0A7Z0)

Organism: Escherichia coli K-12
EC: 5.3.1.6
Copies in the complex: 2

Reactions catalysed:
D-Ribulose 5-phosphate <=> D-Ribose 5-phosphate

Function:
Involved in ribose-5-phosphate isomerase activity. D-ribose 5-phosphate = D-ribulose 5-phosphate.